RHEA:16373: pantothenate kinase (part 1 of 3)

Enzyme classification: EC 2.7.1.33, pantothenate kinase
Equation: (R)-pantothenate + ATP = (R)-4'-phosphopantothenate + ADP + H(+)
Left side:
- (R)-pantothenate: CHEBI:29032; formula C9H16NO5, charge -1; SMILES CC(C)(CO)[C@@H](O)C(=O)NCCC(=O)[O-]
- ATP [ATP(4−)]: CHEBI:30616; formula C10H12N5O13P3, charge -4; SMILES Nc1ncnc2c1ncn2[C@@H]1O[C@H](COP(=O)([O-])OP(=O)([O-])OP(=O)([O-])[O-])[C@@H](O)[C@H]1O
Right side:
- (R)-4'-phosphopantothenate [(R)-4'-phosphonatopantothenate(3−)]: CHEBI:10986; formula C9H15NO8P, charge -3; SMILES CC(C)(COP(=O)([O-])[O-])[C@@H](O)C(=O)NCCC(=O)[O-]
- ADP [ADP(3−)]: CHEBI:456216; formula C10H12N5O10P2, charge -3; SMILES Nc1ncnc2c1ncn2[C@@H]1O[C@H](COP(=O)([O-])OP(=O)([O-])[O-])[C@@H](O)[C@H]1O
- H(+) [hydron]: CHEBI:15378; formula H, charge 1; SMILES [H+]
Reaction SMILES (left to right): CC(C)(CO)[C@@H](O)C(=O)NCCC(=O)[O-].NC1=NC=NC2=C1N=CN2[C@@H]1O[C@H](COP(=O)([O-])OP(=O)([O-])OP(=O)([O-])[O-])[C@@H](O)[C@H]1O>>CC(C)(COP(=O)([O-])[O-])[C@@H](O)C(=O)NCCC(=O)[O-].NC1=NC=NC2=C1N=CN2[C@@H]1O[C@H](COP(=O)([O-])OP(=O)([O-])[O-])[C@@H](O)[C@H]1O.[H+]
Status: approved, chemically balanced.
Gene Ontology function: GO:0004594 pantothenate kinase activity
Cross-references: EcoCyc PANTOTHENATE-KIN-RXN; MetaCyc PANTOTHENATE-KIN-RXN; Reactome R-HSA-196857.4; Reactome R-HSA-199203.4; KEGG R03018

Enzymes curated in Swiss-Prot (640 proteins, 582 organisms):
- Arabidopsis thaliana (Mouse-ear cress): PANK1, Pantothenate kinase 1 (O80765; physiological direction left-to-right; experimental; PMID:12860978); PANK2, Pantothenate kinase 2 (Q8L5Y9; physiological direction left-to-right; experimental; PMID:16897480)
- Homo sapiens (Human): PANK1, Pantothenate kinase 1 (Q8TE04; experimental; PMID:14523052, PMID:17631502); PANK2, Pantothenate kinase 2, mitochondrial (Q9BZ23; experimental; PMID:15659606, PMID:16272150, PMID:17242360, PMID:17825826); PANK3, Pantothenate kinase 3 (Q9H999; experimental; PMID:17631502, PMID:20797618, PMID:27555321, PMID:30927326)
- Mus musculus (Mouse): Pank2, Pantothenate kinase 2, mitochondrial (Q7M753; experimental; PMID:17379144, PMID:17825826, PMID:22815849); Pank1, Pantothenate kinase 1 (Q8K4K6; experimental; PMID:10625688, PMID:12095677, PMID:16040613, PMID:17379144, PMID:20559429, PMID:22815849); Pank3, Pantothenate kinase 3 (Q8R2W9; experimental; PMID:16040613, PMID:17379144)
- Pseudomonas aeruginosa (strain ATCC 15692 / DSM 22644 / CIP 104116 / JCM 14847 / LMG 12228 / 1C / PRS 101 / PAO1): coaX, Type III pantothenate kinase (Q9HWC1; experimental; PMID:16905099)
- Saccharomyces cerevisiae (strain ATCC 204508 / S288c) (Baker's yeast): CAB1, Pantothenate kinase CAB1 (Q04430; experimental; PMID:19266201)
- Acetivibrio thermocellus (strain ATCC 27405 / DSM 1237 / JCM 9322 / NBRC 103400 / NCIMB 10682 / NRRL B-4536 / VPI 7372) (Clostridium thermocellum): coaX, Type III pantothenate kinase (A3DIK9; by sequence model)
- Acholeplasma laidlawii (strain PG-8A): coaX, Type III pantothenate kinase (A9NGI4; by sequence model)
- Acidiphilium cryptum (strain JF-5): coaX, Type III pantothenate kinase (A5FX23; by sequence model)
- Acidobacterium capsulatum (strain ATCC 51196 / DSM 11244 / BCRC 80197 / JCM 7670 / NBRC 15755 / NCIMB 13165 / 161): coaX, Type III pantothenate kinase (C1F227; by sequence model)
- Acidothermus cellulolyticus (strain ATCC 43068 / DSM 8971 / 11B): coaX, Type III pantothenate kinase (A0LRC9; by sequence model)
- Acidovorax ebreus (strain TPSY) (Diaphorobacter sp. (strain TPSY)): coaX, Type III pantothenate kinase (B9MCN0; by sequence model)
- Acidovorax sp. (strain JS42): coaX, Type III pantothenate kinase (A1W3F9; by sequence model)
- Acinetobacter baumannii (strain AB0057): coaX, Type III pantothenate kinase (B7I784; by sequence model)
- Acinetobacter baumannii (strain AB307-0294): coaX, Type III pantothenate kinase (B7GZ77; by sequence model)
- Acinetobacter baumannii (strain ACICU): coaX, Type III pantothenate kinase (B2HUI9; by sequence model)
- Acinetobacter baumannii (strain ATCC 17978 / DSM 105126 / CIP 53.77 / LMG 1025 / NCDC KC755 / 5377): coaX, Type III pantothenate kinase (A3M2T7; by sequence model)
- Acinetobacter baumannii (strain AYE): coaX, Type III pantothenate kinase (B0V8C7; by sequence model)
- Acinetobacter baumannii (strain SDF): coaX, Type III pantothenate kinase (B0VU08; by sequence model)
- Acinetobacter baylyi (strain ATCC 33305 / BD413 / ADP1): coaX, Type III pantothenate kinase (Q6FDW7; by sequence model)
- Actinobacillus pleuropneumoniae serotype 3 (strain JL03): coaA, Pantothenate kinase (B0BRA6; by sequence model)
- Actinobacillus pleuropneumoniae serotype 5b (strain L20): coaA, Pantothenate kinase (A3N2G1; by sequence model)
- Actinobacillus pleuropneumoniae serotype 7 (strain AP76): coaA, Pantothenate kinase (B3GYJ4; by sequence model)
- Actinobacillus succinogenes (strain ATCC 55618 / DSM 22257 / CCUG 43843 / 130Z): coaA, Pantothenate kinase (A6VKH8; by sequence model)
- Afipia carboxidovorans (strain ATCC 49405 / DSM 1227 / KCTC 32145 / OM5) (Oligotropha carboxidovorans): coaA, Pantothenate kinase (B6JCG7; by sequence model)
- Agathobacter rectalis (strain ATCC 33656 / DSM 3377 / JCM 17463 / KCTC 5835 / VPI 0990) (Eubacterium rectale): coaX, Type III pantothenate kinase (C4Z9L7; by sequence model)
- Agrobacterium fabrum (strain C58 / ATCC 33970) (Agrobacterium tumefaciens (strain C58)): coaA, Pantothenate kinase (Q8UJ92; by sequence model)
- Akkermansia muciniphila (strain ATCC BAA-835 / DSM 22959 / JCM 33894 / BCRC 81048 / CCUG 64013 / CIP 107961 / Muc): coaX, Type III pantothenate kinase (B2UQS1; by sequence model)
- Albidiferax ferrireducens (strain ATCC BAA-621 / DSM 15236 / T118) (Rhodoferax ferrireducens): coaX, Type III pantothenate kinase (Q21SD6; by sequence model)
- Alcanivorax borkumensis (strain ATCC 700651 / DSM 11573 / NCIMB 13689 / SK2): coaX, Type III pantothenate kinase (Q0VSN1; by sequence model)
- Alkalilimnicola ehrlichii (strain ATCC BAA-1101 / DSM 17681 / MLHE-1): coaX, Type III pantothenate kinase (Q0ABJ2; by sequence model)
- Alkaliphilus metalliredigens (strain QYMF): coaX, Type III pantothenate kinase (A6TWN2; by sequence model)
- Alkaliphilus oremlandii (strain OhILAs) (Clostridium oremlandii (strain OhILAs)): coaX, Type III pantothenate kinase (A8MLU1; by sequence model)
- Anaeromyxobacter dehalogenans (strain 2CP-C): coaX, Type III pantothenate kinase (Q2IKH9; by sequence model)
- Anaeromyxobacter dehalogenans (strain ATCC BAA-258 / DSM 21875 / 2CP-1): coaX, Type III pantothenate kinase (B8J561; by sequence model)
- Anaeromyxobacter sp. (strain Fw109-5): coaX, Type III pantothenate kinase (A7HAE1; by sequence model)
- Anaeromyxobacter sp. (strain K): coaX, Type III pantothenate kinase (B4UJZ9; by sequence model)
- Anaplasma marginale (strain Florida): coaX, Type III pantothenate kinase (B9KHW8; by sequence model)
- Anaplasma marginale (strain St. Maries): coaX, Type III pantothenate kinase (Q5PBF7; by sequence model)
- Anaplasma phagocytophilum (strain HZ): coaX, Type III pantothenate kinase (Q2GJ76; by sequence model)
- Aquifex aeolicus (strain VF5): coaX, Type III pantothenate kinase (O67753; by sequence model)
- Aromatoleum aromaticum (strain DSM 19018 / LMG 30748 / EbN1) (Azoarcus sp. (strain EbN1)): coaX, Type III pantothenate kinase (Q5P2L1; by sequence model)
- Azoarcus olearius: coaX, Type III pantothenate kinase (A1K3E5; by sequence model)
- Azobacteroides pseudotrichonymphae genomovar. CFP2: coaX, Type III pantothenate kinase (B6YQ14; by sequence model)
- Azorhizobium caulinodans (strain ATCC 43989 / DSM 5975 / JCM 20966 / LMG 6465 / NBRC 14845 / NCIMB 13405 / ORS 571): coaA, Pantothenate kinase (A8HYS9; by sequence model)
- Azotobacter vinelandii (strain DJ / ATCC BAA-1303): coaX, Type III pantothenate kinase (C1DKJ6; by sequence model)
- Bacillus anthracis: coaW, Type II pantothenate kinase (Q81PB2; by sequence model); coaX, Type III pantothenate kinase (Q81VX4; by sequence model)
- Bacillus anthracis (strain A0248): coaX, Type III pantothenate kinase (C3P9L2; by sequence model)
- Bacillus anthracis (strain CDC 684 / NRRL 3495): coaX, Type III pantothenate kinase (C3LJ39; by sequence model)
- Bacillus cereus (strain 03BB102): coaX, Type III pantothenate kinase (C1ESZ6; by sequence model)
- Bacillus cereus (strain AH187): coaX, Type III pantothenate kinase (B7HPX7; by sequence model)
- Bacillus cereus (strain AH820): coaX, Type III pantothenate kinase (B7JK73; by sequence model); coaW, Type II pantothenate kinase (B7JSQ5; by sequence model)
- Bacillus cereus (strain ATCC 10987 / NRS 248): coaW, Type II pantothenate kinase (Q736G1; by sequence model); coaX, Type III pantothenate kinase (Q73FE2; by sequence model)
- Bacillus cereus (strain ATCC 14579 / DSM 31 / CCUG 7414 / JCM 2152 / NBRC 15305 / NCIMB 9373 / NCTC 2599 / NRRL B-3711): coaW, Type II pantothenate kinase (Q81C81; by sequence model); coaX, Type III pantothenate kinase (Q81J81; by sequence model)
- Bacillus cereus (strain B4264): coaW, Type II pantothenate kinase (B7H5Z8; by sequence model); coaX, Type III pantothenate kinase (B7HJ05; by sequence model)
- Bacillus cereus (strain G9842): coaW, Type II pantothenate kinase (B7IKP3; by sequence model); coaX, Type III pantothenate kinase (B7ISX6; by sequence model)
- Bacillus cereus (strain ZK / E33L): coaW, Type II pantothenate kinase (Q63A51; by sequence model); coaX, Type III pantothenate kinase (Q63HD3; by sequence model)
- Bacillus cytotoxicus (strain DSM 22905 / CIP 110041 / 391-98 / NVH 391-98): coaX, Type III pantothenate kinase (A7GJX8; by sequence model)
- Bacillus licheniformis (strain ATCC 14580 / DSM 13 / JCM 2505 / CCUG 7422 / NBRC 12200 / NCIMB 9375 / NCTC 10341 / NRRL NRS-1264 / Gibson 46): coaX, Type III pantothenate kinase (Q65PF1; by sequence model)
- Bacillus mycoides (strain KBAB4) (Bacillus weihenstephanensis): coaX, Type III pantothenate kinase (A9VN79; by sequence model)
- Bacillus subtilis (strain 168): coaX, Type III pantothenate kinase (P37564); coaA, Pantothenate kinase (P54556)
- Bacillus thuringiensis (strain Al Hakam): coaX, Type III pantothenate kinase (A0R8D8; by sequence model)
- Bacillus thuringiensis subsp. konkukian (strain 97-27): coaW, Type II pantothenate kinase (Q6HHK0; by sequence model); coaX, Type III pantothenate kinase (Q6HPV1; by sequence model)
- Bacillus velezensis (strain DSM 23117 / BGSC 10A6 / LMG 26770 / FZB42) (Bacillus amyloliquefaciens subsp. plantarum): coaX, Type III pantothenate kinase (A7Z0J3; by sequence model); coaA, Pantothenate kinase (A7Z6C4; by sequence model)
- Bacteroides fragilis (strain ATCC 25285 / DSM 2151 / CCUG 4856 / JCM 11019 / LMG 10263 / NCTC 9343 / Onslow / VPI 2553 / EN-2): coaX, Type III pantothenate kinase (Q5LGL2; by sequence model)
- Bacteroides fragilis (strain YCH46): coaX, Type III pantothenate kinase (Q64XF4; by sequence model)
- Bacteroides thetaiotaomicron (strain ATCC 29148 / DSM 2079 / JCM 5827 / CCUG 10774 / NCTC 10582 / VPI-5482 / E50): coaX, Type III pantothenate kinase (Q89ZL1; by sequence model)
- Bartonella bacilliformis (strain ATCC 35685 / KC583 / Herrer 020/F12,63): coaA, Pantothenate kinase (A1UU59; by sequence model)
- Bdellovibrio bacteriovorus (strain ATCC 15356 / DSM 50701 / NCIMB 9529 / HD100): coaX, Type III pantothenate kinase (Q6MHI0; by sequence model)
- Bifidobacterium adolescentis (strain ATCC 15703 / DSM 20083 / NCTC 11814 / E194a): coaX, Type III pantothenate kinase (A1A0M5; by sequence model)
- Bifidobacterium animalis subsp. lactis (strain AD011): coaX, Type III pantothenate kinase (B8DTP8; by sequence model)
- Bifidobacterium longum (strain DJO10A): coaX, Type III pantothenate kinase (B3DT97; by sequence model)
- Bifidobacterium longum (strain NCC 2705): coaX, Type III pantothenate kinase (Q8G558; by sequence model)
- Bifidobacterium longum subsp. infantis (strain ATCC 15697 / DSM 20088 / JCM 1222 / NCTC 11817 / S12): coaX, Type III pantothenate kinase (B7GUD5; by sequence model)
- Bordetella avium (strain 197N): coaX, Type III pantothenate kinase (Q2L1G9; by sequence model)
- Bordetella bronchiseptica (strain ATCC BAA-588 / NCTC 13252 / RB50) (Alcaligenes bronchisepticus): coaX, Type III pantothenate kinase (O88005; by sequence model)
- Bordetella pertussis (strain Tohama I / ATCC BAA-589 / NCTC 13251): coaX, Type III pantothenate kinase (Q45338)
- Bordetella petrii (strain ATCC BAA-461 / DSM 12804 / CCUG 43448 / CIP 107267 / Se-1111R): coaX, Type III pantothenate kinase (A9IH79; by sequence model)
- Borrelia garinii subsp. bavariensis (strain ATCC BAA-2496 / DSM 23469 / PBi) (Borreliella bavariensis): coaX, Type III pantothenate kinase (Q660Z6; by sequence model)
- Borrelia hermsii (strain HS1 / DAH): coaX, Type III pantothenate kinase (B2S0M7; by sequence model)
- Borreliella afzelii (strain PKo) (Borrelia afzelii): coaX, Type III pantothenate kinase (Q0SMY2; by sequence model)
- Borreliella burgdorferi (strain ATCC 35210 / DSM 4680 / CIP 102532 / B31) (Borrelia burgdorferi): coaX, Type III pantothenate kinase (O51477; by sequence model)
- Bos taurus (Bovine): PANK3, Pantothenate kinase 3 (Q08DA5; by similarity)
- Bradyrhizobium diazoefficiens (strain JCM 10833 / BCRC 13528 / IAM 13628 / NBRC 14792 / USDA 110): coaA, Pantothenate kinase (Q89WM2; by sequence model)
- Bradyrhizobium sp. (strain BTAi1 / ATCC BAA-1182): coaA, Pantothenate kinase (A5E8E3; by sequence model)
- Bradyrhizobium sp. (strain ORS 278): coaA, Pantothenate kinase (A4YJV7; by sequence model)
- Brevibacillus brevis (strain 47 / JCM 6285 / NBRC 100599): coaA, Pantothenate kinase (C0Z7P4; by sequence model); coaX, Type III pantothenate kinase (C0ZHH0; by sequence model)
- Brucella abortus (strain 2308): coaA, Pantothenate kinase (Q2YQY6; by sequence model)
- Brucella abortus (strain S19): coaA, Pantothenate kinase (B2S986; by sequence model)
- Brucella abortus biovar 1 (strain 9-941): coaA, Pantothenate kinase (Q57AH1; by sequence model)
- Brucella anthropi (strain ATCC 49188 / DSM 6882 / CCUG 24695 / JCM 21032 / LMG 3331 / NBRC 15819 / NCTC 12168 / Alc 37) (Ochrobactrum anthropi): coaA, Pantothenate kinase (A6WX50; by sequence model)
- Brucella canis (strain ATCC 23365 / NCTC 10854 / RM-666): coaA, Pantothenate kinase (A9M9S1; by sequence model)
- Brucella melitensis biotype 1 (strain ATCC 23456 / CCUG 17765 / NCTC 10094 / 16M): coaA, Pantothenate kinase (P63808; by sequence model)
- Brucella melitensis biotype 2 (strain ATCC 23457): coaA, Pantothenate kinase (C0RFX5; by sequence model)
- Brucella ovis (strain ATCC 25840 / 63/290 / NCTC 10512): coaA, Pantothenate kinase (A5VT45; by sequence model)
- Brucella suis (strain ATCC 23445 / NCTC 10510): coaA, Pantothenate kinase (B0CJI8; by sequence model)
- Brucella suis biovar 1 (strain 1330): coaA, Pantothenate kinase (P63809; by sequence model)
- Burkholderia ambifaria (strain ATCC BAA-244 / DSM 16087 / CCUG 44356 / LMG 19182 / AMMD) (Burkholderia cepacia (strain AMMD)): coaX, Type III pantothenate kinase (Q0BBG3; by sequence model)
- Burkholderia ambifaria (strain MC40-6): coaX, Type III pantothenate kinase (B1YNP3; by sequence model)
- Burkholderia cenocepacia (strain ATCC BAA-245 / DSM 16553 / LMG 16656 / NCTC 13227 / J2315 / CF5610) (Burkholderia cepacia (strain J2315)): coaX, Type III pantothenate kinase (B4E9P3; by sequence model)
- Burkholderia cenocepacia (strain HI2424): coaX, Type III pantothenate kinase (A0KAX6; by sequence model)
- Burkholderia lata (strain ATCC 17760 / DSM 23089 / LMG 22485 / NCIMB 9086 / R18194 / 383): coaX, Type III pantothenate kinase (Q39CH4; by sequence model)
- Burkholderia mallei (strain ATCC 23344): coaX, Type III pantothenate kinase (Q62MZ8; by sequence model)
- Burkholderia mallei (strain NCTC 10229): coaX, Type III pantothenate kinase (A2S5X1; by sequence model)
- Burkholderia mallei (strain NCTC 10247): coaX, Type III pantothenate kinase (A3MR36; by sequence model)
- Burkholderia mallei (strain SAVP1): coaX, Type III pantothenate kinase (A1V034; by sequence model)
- Burkholderia multivorans (strain ATCC 17616 / 249): coaX, Type III pantothenate kinase (A9AEF0; by sequence model)
- Burkholderia orbicola (strain AU 1054): coaX, Type III pantothenate kinase (Q1BT63; by sequence model)
- Burkholderia orbicola (strain MC0-3): coaX, Type III pantothenate kinase (B1JZB2; by sequence model)
- Burkholderia pseudomallei (strain 1106a): coaX, Type III pantothenate kinase (A3NQV8; by sequence model)
- Burkholderia pseudomallei (strain 668): coaX, Type III pantothenate kinase (A3N559; by sequence model)
- Burkholderia pseudomallei (strain K96243): coaX, Type III pantothenate kinase (Q63XZ2; by sequence model)
- Burkholderia thailandensis (strain ATCC 700388 / DSM 13276 / CCUG 48851 / CIP 106301 / E264): coaX, Type III pantothenate kinase (Q2T1M2; by sequence model)
- Burkholderia vietnamiensis (strain G4 / LMG 22486) (Burkholderia cepacia (strain R1808)): coaX, Type III pantothenate kinase (A4JI88; by sequence model)
- Caldanaerobacter subterraneus subsp. tengcongensis (strain DSM 15242 / JCM 11007 / NBRC 100824 / MB4) (Thermoanaerobacter tengcongensis): coaX, Type III pantothenate kinase (Q8R7M2; by sequence model)
- Campylobacter hominis (strain ATCC BAA-381 / DSM 21671 / CCUG 45161 / LMG 19568 / NCTC 13146 / CH001A): coaX, Type III pantothenate kinase (A7I3S0; by sequence model)
- Campylobacter jejuni (strain RM1221): coaX, Type III pantothenate kinase (Q5HW73; by sequence model)
- Campylobacter jejuni subsp. jejuni serotype O:2 (strain ATCC 700819 / NCTC 11168): coaX, Type III pantothenate kinase (Q0PBB6; by sequence model)
- Carboxydothermus hydrogenoformans (strain ATCC BAA-161 / DSM 6008 / Z-2901): coaX, Type III pantothenate kinase (Q3A9L7; by sequence model)
- Caulobacter sp. (strain K31): coaX, Type III pantothenate kinase (B0SZ33; by sequence model)
- Caulobacter vibrioides (strain ATCC 19089 / CIP 103742 / CB 15) (Caulobacter crescentus): coaX, Type III pantothenate kinase (Q9A6Z1; by sequence model)
- Cellvibrio japonicus (strain Ueda107) (Pseudomonas fluorescens subsp. cellulosa): coaX, Type III pantothenate kinase (B3PK21; by sequence model)
- Cereibacter sphaeroides (strain ATCC 17023 / DSM 158 / JCM 6121 / CCUG 31486 / LMG 2827 / NBRC 12203 / NCIMB 8253 / ATH 2.4.1.) (Rhodobacter sphaeroides): coaX, Type III pantothenate kinase (Q3J3E2; by sequence model)
- Cereibacter sphaeroides (strain ATCC 17025 / ATH 2.4.3) (Rhodobacter sphaeroides): coaX, Type III pantothenate kinase (A4WU16; by sequence model)
- Cereibacter sphaeroides (strain ATCC 17029 / ATH 2.4.9) (Rhodobacter sphaeroides): coaX, Type III pantothenate kinase (A3PIY7; by sequence model)
- Cereibacter sphaeroides (strain KD131 / KCTC 12085) (Rhodobacter sphaeroides): coaX, Type III pantothenate kinase (B9KQX9; by sequence model)
- Chelativorans sp. (strain BNC1): coaA, Pantothenate kinase (Q11CK5; by sequence model)
- Chlorobaculum parvum (strain DSM 263 / NCIMB 8327) (Chlorobium vibrioforme subsp. thiosulfatophilum): coaX, Type III pantothenate kinase (B3QMM1; by sequence model)
- Chlorobaculum tepidum (strain ATCC 49652 / DSM 12025 / NBRC 103806 / TLS) (Chlorobium tepidum): coaX, Type III pantothenate kinase (Q8KCK7; by sequence model)
- Chlorobium chlorochromatii (strain CaD3): coaX, Type III pantothenate kinase (Q3AR95; by sequence model)
- Chlorobium luteolum (strain DSM 273 / BCRC 81028 / 2530) (Pelodictyon luteolum): coaX, Type III pantothenate kinase (Q3B314; by sequence model)
- Christiangramia forsetii (strain DSM 17595 / CGMCC 1.15422 / KT0803) (Gramella forsetii): coaX, Type III pantothenate kinase (A0M5N3; by sequence model)
- Chromobacterium violaceum (strain ATCC 12472 / DSM 30191 / JCM 1249 / CCUG 213 / NBRC 12614 / NCIMB 9131 / NCTC 9757 / MK): coaX, Type III pantothenate kinase (Q7P0S9; by sequence model)
- Chromohalobacter israelensis (strain ATCC BAA-138 / DSM 3043 / CIP 106854 / NCIMB 13768 / 1H11) (Chromohalobacter salexigens): coaX, Type III pantothenate kinase (Q1R0I9; by sequence model)
- Citrifermentans bemidjiense (strain ATCC BAA-1014 / DSM 16622 / JCM 12645 / Bem) (Geobacter bemidjiensis): coaX, Type III pantothenate kinase (B5EF22; by sequence model)
- Citrobacter koseri (strain ATCC BAA-895 / CDC 4225-83 / SGSC4696): coaA, Pantothenate kinase (A8AKV0; by sequence model)
- Clavibacter michiganensis subsp. michiganensis (strain NCPPB 382): coaA, Pantothenate kinase (A5CU73; by sequence model)
- Clavibacter sepedonicus (Clavibacter michiganensis subsp. sepedonicus): coaA, Pantothenate kinase (B0RD37; by sequence model)
- Clostridioides difficile (strain 630) (Peptoclostridium difficile): coaX, Type III pantothenate kinase (Q181F7; by sequence model)
- Clostridium acetobutylicum (strain ATCC 824 / DSM 792 / JCM 1419 / IAM 19013 / LMG 5710 / NBRC 13948 / NRRL B-527 / VKM B-1787 / 2291 / W): coaX, Type III pantothenate kinase (Q97EB4; by sequence model)
- Clostridium beijerinckii (strain ATCC 51743 / NCIMB 8052) (Clostridium acetobutylicum): coaX, Type III pantothenate kinase (A6LPL2; by sequence model)
- Clostridium botulinum (strain 657 / Type Ba4): coaX, Type III pantothenate kinase (C3KVU3; by sequence model)
- Clostridium botulinum (strain ATCC 19397 / Type A): coaX, Type III pantothenate kinase (A7FZA9; by sequence model)
- Clostridium botulinum (strain Alaska E43 / Type E3): coaX, Type III pantothenate kinase (B2UXU6; by sequence model)
- Clostridium botulinum (strain Eklund 17B / Type B): coaX, Type III pantothenate kinase (B2TI22; by sequence model)
- Clostridium botulinum (strain Hall / ATCC 3502 / NCTC 13319 / Type A): coaX, Type III pantothenate kinase (A5I7P8; by sequence model)
- Clostridium botulinum (strain Kyoto / Type A2): coaX, Type III pantothenate kinase (C1FNC9; by sequence model)
- Clostridium botulinum (strain Langeland / NCTC 10281 / Type F): coaX, Type III pantothenate kinase (A7GJB7; by sequence model)
- Clostridium botulinum (strain Loch Maree / Type A3): coaX, Type III pantothenate kinase (B1KTC5; by sequence model)
- Clostridium botulinum (strain Okra / Type B1): coaX, Type III pantothenate kinase (B1IGY0; by sequence model)
- Clostridium kluyveri (strain ATCC 8527 / DSM 555 / NBRC 12016 / NCIMB 10680 / K1): coaX, Type III pantothenate kinase (A5N4K7; by sequence model)
- Clostridium kluyveri (strain NBRC 12016): coaX, Type III pantothenate kinase (B9DY69; by sequence model)
- Clostridium novyi (strain NT): coaX, Type III pantothenate kinase (A0PXN1; by sequence model)
- Clostridium perfringens (strain 13 / Type A): coaX, Type III pantothenate kinase (Q8XHL5; by sequence model)
- Clostridium perfringens (strain ATCC 13124 / DSM 756 / JCM 1290 / NCIMB 6125 / NCTC 8237 / Type A): coaX, Type III pantothenate kinase (Q0TMI4; by sequence model)
- Clostridium perfringens (strain SM101 / Type A): coaX, Type III pantothenate kinase (Q0SQ83; by sequence model)
- Clostridium tetani (strain Massachusetts / E88): coaX, Type III pantothenate kinase (Q899H1; by sequence model)
- Colwellia psychrerythraea (strain 34H / ATCC BAA-681) (Vibrio psychroerythus): coaX, Type III pantothenate kinase (Q47UY4; by sequence model)
- Corynebacterium aurimucosum (strain ATCC 700975 / DSM 44827 / CIP 107346 / CN-1) (Corynebacterium nigricans): coaA, Pantothenate kinase (C3PFC1; by sequence model)
- Corynebacterium diphtheriae (strain ATCC 700971 / NCTC 13129 / Biotype gravis): coaA, Pantothenate kinase (Q6NI48; by sequence model)
- Corynebacterium efficiens (strain DSM 44549 / YS-314 / AJ 12310 / JCM 11189 / NBRC 100395): coaA, Pantothenate kinase (Q8FQR2; by sequence model)
- Corynebacterium glutamicum (strain ATCC 13032 / DSM 20300 / JCM 1318 / BCRC 11384 / CCUG 27702 / LMG 3730 / NBRC 12168 / NCIMB 10025 / NRRL B-2784 / 534): coaA, Pantothenate kinase (Q8NRQ2; by sequence model)
- Corynebacterium glutamicum (strain R): coaA, Pantothenate kinase (A4QCW5; by sequence model)
- Corynebacterium jeikeium (strain K411): coaA, Pantothenate kinase (Q4JU68; by sequence model)
- Coxiella burnetii (strain CbuG_Q212) (Coxiella burnetii (strain Q212)): coaA, Pantothenate kinase (B6J2J7; by sequence model)
- Coxiella burnetii (strain CbuK_Q154) (Coxiella burnetii (strain Q154)): coaA, Pantothenate kinase (B6J596; by sequence model)
- Coxiella burnetii (strain Dugway 5J108-111): coaA, Pantothenate kinase (A9KD67; by sequence model)
- Coxiella burnetii (strain RSA 331 / Henzerling II): coaA, Pantothenate kinase (A9NAJ3; by sequence model)
- Coxiella burnetii (strain RSA 493 / Nine Mile phase I): coaA, Pantothenate kinase (Q83EV9; by sequence model)
- Cronobacter sakazakii (strain ATCC BAA-894) (Enterobacter sakazakii): coaA, Pantothenate kinase (A7MQP3; by sequence model)
- Cupriavidus metallidurans (strain ATCC 43123 / DSM 2839 / NBRC 102507 / CH34) (Ralstonia metallidurans): coaX, Type III pantothenate kinase (Q1LSB6; by sequence model)
- Cupriavidus pinatubonensis (strain JMP 134 / LMG 1197) (Cupriavidus necator (strain JMP 134)): coaX, Type III pantothenate kinase (Q477E8; by sequence model)
- Cupriavidus taiwanensis (strain DSM 17343 / BCRC 17206 / CCUG 44338 / CIP 107171 / LMG 19424 / R1) (Ralstonia taiwanensis (strain LMG 19424)): coaX, Type III pantothenate kinase (B2AG52; by sequence model)
- Cutibacterium acnes (strain DSM 16379 / KPA171202) (Propionibacterium acnes): coaA, Pantothenate kinase (Q6A6T7; by sequence model)
- Cytophaga hutchinsonii (strain ATCC 33406 / DSM 1761 / CIP 103989 / NBRC 15051 / NCIMB 9469 / D465): coaX, Type III pantothenate kinase (Q11Q02; by sequence model)
- Dechloromonas aromatica (strain RCB): coaX, Type III pantothenate kinase (Q479J6; by sequence model)
- Dehalococcoides mccartyi (strain ATCC BAA-2100 / JCM 16839 / KCTC 5957 / BAV1): coaX, Type III pantothenate kinase (A5FS34; by sequence model)
- Dehalococcoides mccartyi (strain ATCC BAA-2266 / KCTC 15142 / 195) (Dehalococcoides ethenogenes (strain 195)): coaX, Type III pantothenate kinase (Q3Z9C7; by sequence model)
- Dehalococcoides mccartyi (strain CBDB1): coaX, Type III pantothenate kinase (Q3ZZH1; by sequence model)
- Deinococcus geothermalis (strain DSM 11300 / CIP 105573 / AG-3a): coaX, Type III pantothenate kinase (Q1IXJ0; by sequence model)
- Deinococcus radiodurans (strain ATCC 13939 / DSM 20539 / JCM 16871 / CCUG 27074 / LMG 4051 / NBRC 15346 / NCIMB 9279 / VKM B-1422 / R1): coaX, Type III pantothenate kinase (Q9RX54; by sequence model)
- Desulfatibacillum aliphaticivorans: coaX, Type III pantothenate kinase (B8FMB1; by sequence model)
- Desulfitobacterium hafniense (strain DSM 10664 / DCB-2): coaX, Type III pantothenate kinase (B8FZE5; by sequence model)
- Desulfitobacterium hafniense (strain Y51): coaX, Type III pantothenate kinase (Q251N7; by sequence model)
- Desulforapulum autotrophicum (strain ATCC 43914 / DSM 3382 / VKM B-1955 / HRM2) (Desulfobacterium autotrophicum): coaX, Type III pantothenate kinase (C0QHQ9; by sequence model)
